Network of potential core targets and signaling pathways in the treatment of IS by AT
Revealing the Pharmacological Mechanism of Acorus tatarinowii in the Treatment of Ischemic Stroke Based on Network Pharmacology. FengZhi Liu, et al. Evid Based Complement Alternat Med. 2020;2020:3236768. PMC7648688, F8

The network of potential core targets and signaling pathways in the treatment of IS by AT. Red nodes represent the potential signal pathway for AT against IS, and green nodes represent the potential core targets on it.

Possible Homo sapiens genes, matched automatically to the figure's text: SERPINE1, PPARA, TNF, NFE2L2, F2R, PIK3CG, MMP3, ACD, PPARG, F2, RAC1, MMP2, F3, JUN, IL1B, PLA2G1B, PLAT, PLA2G2A, VEGFA, NOS3, PRKCH, MMP1, NOS2, PTGS1, PTGS2, FABP1, MMP9, PTGES, PIK3CA, MPO
